Data on one enzyme class from the literature (BRENDA)
Reaction: ATP + S-methyl-5-thio-D-ribose = ADP + S-methyl-5-thio-alpha-D-ribose 1-phosphate

Kushad, M.M.; Richardson, D.G.; Ferro, A.J. 5'-Methylthioadenosine nucleosidase and 5-methylthioribose kinase activities and ethylene production during tomato fruit development and ripening (1985), Plant Physiol., 79, 525-529.
Organisms: Solanum lycopersicum
Substrates and products: ATP + 5-methylthioribose -> ADP + 5-methylthioribose 1-phosphate
Inhibitors (-): 5-Ethylthioribose (weak inhibition); 5-Isobutylthioribose (41% inhibition); 5-Isopropylthioribose (weak inhibition)
Specific activity: 0.0007 µmol/min/mg (activity in fruit at breaker stage of ripening)
Source tissue: fruit (highest activity at the breaker stage)

Cornell, K.A.; Winter, R.W.; Tower, P.A.; Riscoe, M.K. Affinity purification of 5-methylthioadenosine kinase and 5-methylthioribose/S-adenosylhomocysteine nucleosidase from Klebsiella pneumoniae (1996), Biochem. J., 317, 285-290.
Organisms: Klebsiella pneumoniae
Natural substrates and products: ATP + 5-methylthioribose -> ADP + 5-methylthioribose 1-phosphate
KM: 0.012 mM for 5-methylthioribose (pH 9.5, 37°C)
Subunits: monomer (1 * 46000, SDS-PAGE)
Molecular weight: 46000 Da (1 * 46000, SDS-PAGE); 50000 Da (gel filtration)
Purification: ammonium sulfate, DEAE-Sepharose, 5-(p-aminophenyl)thioribose affinity chromatography

Guranowski, A. Plant 5-methylthioribose kinase (1983), Plant Physiol., 71, 932-935.
Organisms: Lupinus luteus
Natural substrates and products: ATP + 5-methylthioribose -> ADP + 5-methylthioribose 1-phosphate (enzyme may be involved in an alternative pathway of methionine synthesis in plant tissues)
Substrates and products: alphaATP + 5-methylthioribose -> alphaADP + 5-methylthioribose 1-phosphate; ATP + 5-isobutylthioribose -> ADP + 5-isobutylthioribose 1-phosphate; ATP + 5-methylthioribose -> ADP + 5-methylthioribose 1-phosphate (no activity with AMP, ADP and alpha,beta-CH2-ATP); dATP + 5-methylthioribose -> dADP + 5-methylthioribose 1-phosphate (120% of activity with ATP)
Metals and ions: Mg2+ (divalent metal ion is strictely required for activity, Mg2+ is most effective); Mn2+ (divalent cation is strictley required for activity); Mn2+ (12% of activity with Mg2+)
Inhibitors (-): 2-oxo-4-methylthiobutyrate (1 mM, 10% inhibition); 5-Isobutylthioribose (competitive vs. 1-phospho-5-methylthioribose); adenine (1 mM, 25% inhibition); ADP (1 mM, 66% inhibition); p-chloromercuribenzoate; S-adenosylhomocysteine (1 mM, 36% inhibition)
Ki: 0.0014 mM for 5-Isobutylthioribose
KM: 0.0043 mM for 5-methylthioribose (pH 9.7, 35°C); 0.0083 mM for ATP (pH 9.7, 35°C)
Specific activity: 0.1425 µmol/min/mg
Source tissue: seed
Molecular weight: 70000 Da (gel filtration)
pH optimum: 10-10.5
pH range: 7-10.5 (approx. 25% of maximal activity at pH 7.0)
Temperature optimum: 35 °C (assay at)
Purification: ammonium sulfate, aminohexyl-Sepharose, Sephadex g-200, hydroxyapatite Bio-Gel

Ferro, A.J.; Barrett, A.; Shapiro, S.K. 5-Methylthioribose kinase. A new enzyme involved in the formation of methionine from 5-methylthioribose (1978), J. Biol. Chem., 253, 6021-6025.
Organisms: Klebsiella aerogenes
Natural substrates and products: ATP + 5-methylthioribose -> ADP + 5-methylthioribose 1-phosphate (may be a primary enzyme involved in the recycling of the methylthio group of 5-methylthioribose back into methionine)
Substrates and products: ATP + 5-methylthioribose -> ADP + 5-methylthioribose 1-phosphate (no activity with GTP and UTP); CTP + 5-methylthioribose -> CDP + 5-methylthioribose 1-phosphate (20% of activity with ATP)
Metals and ions: Mg2+ (maximal activity at 5 mM); Mg2+ (divalent metal ion is strictely required for activity, Mg2+ is most effective)
Activators (+): dithiothreitol (required for activity, maximal activity at 20 mM)
Inhibitors (-): ADP (52% inhibition at equimolar concentrations with ATP); CTP (in the presence of ATP)
KM: 0.0081 mM for 5-methylthioribose (pH 7.3, 37°C); 0.074 mM for ATP (pH 7.3, 37°C)
Specific activity: 0.028 µmol/min/mg
pH optimum: 7.3
Storage: -20°C, 20% glycerol, at least 5 mg/ml, stable
Purification: ammonium sulfate, Sephadex G-200, DEAE-cellulose

Ferro, A.J.; Marchitto, K.S. 5-Methylthioribose kinase (Enterobacter aerogenes) (1983), Methods Enzymol., 94, 361-364.
Organisms: Klebsiella aerogenes
Natural substrates and products: ATP + 5-methylthioribose -> ADP + 5-methylthioribose 1-phosphate (may be a primary enzyme involved in the recycling of the methylthio group of 5-methylthioribose back into methionine)
Substrates and products: ATP + 5-butylthioribose -> ADP + 5-butylthioribose 1-phosphate; ATP + 5-ethylthioribose -> ADP + 5-ethylthioribose 1-phosphate; ATP + 5-isobutylthioribose -> ADP + 5-isobutylthioribose 1-phosphate; ATP + 5-isopropylthioribose -> ADP + 5-isopropylthioribose 1-phosphate; ATP + 5-methylthioribose -> ADP + 5-methylthioribose 1-phosphate (no activity with GTP and UTP); ATP + 5-propylthioribose -> ADP + 5-propylthioribose 1-phosphate
Metals and ions: Mg2+ (maximal activity at 5 mM); Mg2+ (divalent metal ion is strictely required for activity, Mg2+ is most effective); Mn2+ (20% of activity with Mg2+)
Activators (+): 2-mercaptoethanol (20 mM, 70% of activity with dithiothreitol); dithiothreitol (required for activity, maximal activity at 20 mM); dithiothreitol (can partially be replaced by 20 mM 2-mercaptoethanol or glutathione); glutathione (20 mM, 44% of activity with dithiothreitol)
Inhibitors (-): ADP
KM: 0.0081 mM for 5-methylthioribose; 0.074 mM for ATP
Specific activity: 0.028 µmol/min/mg
pH optimum: 7.3
Temperature optimum: 37 °C (assay at)
Storage: -20°C, 20% glycerol, at least 5 mg/ml, stable
Purification: ammonium sulfate, Sephadex G-200, DEAE-cellulose

Tower, P.A.; Alexander, D.B.; Johnson, L.L.; Riscoe, M.K. Regulation of methylthioribose kinase by methionine in Klebsiella pneumoniae (1993), J. Gen. Microbiol., 139, 1027-1031.
Organisms: Klebsiella pneumoniae
Natural substrates and products: ATP + 5-methylthioribose -> ADP + 5-methylthioribose 1-phosphate (key step in recycling of methionine from 5'-methylthioadenosine a co-product of polyamine biosynthesis, expression of methylthioribose kinase may be under control of the methionine regulon)
Substrates and products: ATP + 5-methylthioribose -> ADP + 5-methylthioribose 1-phosphate
Inhibitors (-): 5-Isobutylthioribose

Kushad, M.M.; Richardson, D.G.; Ferro, A.J. 5-Methylthioribose kinase activity in plants (1982), Biochem. Biophys. Res. Commun., 108, 167-173.
Organisms: Fragaria x ananassa, Malus sp., Persea americana, Solanum lycopersicum, Pyrus communis
Natural substrates and products: ATP + 5-methylthioribose -> ADP + 5-methylthioribose 1-phosphate [Solanum lycopersicum, Persea americana, Malus sp., Fragaria x ananassa, Pyrus communis]
Source tissue: fruit [Solanum lycopersicum, Persea americana, Malus sp., Fragaria x ananassa, Pyrus communis]
Temperature optimum: 30 °C [Persea americana]
Purification: ammonium sulfate, partial purified [Persea americana]

Sekowska, A.; Mulard, L.; Krogh, S.; Tse, J.K.; Danchin, A. MtnK, methylthioribose kinase, is a starvation-induced protein in Bacillus subtilis (2001), BMC Microbiol., 1, 15.
Organisms: Bacillus subtilis
Substrates and products: ATP + S-methyl-5-thio-D-ribose -> ADP + S-methyl-5-thio-D-ribose 1-phosphate
KM: 0.06 mM for 5-methylthioribose (37°C, approx. value)

Ku, S.Y.; Yip, P.; Cornell, K.A.; Riscoe, M.K.; Howell, P.L. Crystallization and preliminary X-ray analysis of 5'-methylthioribose kinase from Bacillus subtilis and Arabidopsis thaliana (2004), Acta Crystallogr. Sect. D, 60, 116-119.
Organisms: Arabidopsis thaliana, Bacillus subtilis
Natural substrates and products: ATP + S-methyl-5-thio-D-ribose -> ADP + S-methyl-5-thio-D-ribose 1-phosphate [Bacillus subtilis, Arabidopsis thaliana]
Cofactors: ATP [Bacillus subtilis, Arabidopsis thaliana]
Metals and ions: Mg2+ [Bacillus subtilis, Arabidopsis thaliana]
Specific activity: 1 µmol/min/mg (purified recombinant His-tagged enzyme) [Arabidopsis thaliana]; 1.5 µmol/min/mg (purified recombinant non-tagged enzyme) [Bacillus subtilis]
pH optimum: 8 (assay at) [Bacillus subtilis, Arabidopsis thaliana]
Temperature optimum: 25 °C (assay at) [Bacillus subtilis, Arabidopsis thaliana]
Crystal structure: purified recombinant His-tagged enzyme, hanging drop vapour diffusion method, 0.002 ml of protein solution containing 10 mg/ml protein in 20 mM imidazole, pH 7.6, 2 mM DTT, 1 mM 5-methyl-5-thio-D-ribose and 1 mM ATP-gamma-S, is mixed an equal volume of reservoir solution containing 10% w/v PEG 8000, 0.1 M sodium cacodylate, pH 6.5, and 0.2 M magnesium acetate, equilibration against 0.5 ml reservoir solution, room temperature, 3 days, cryoprotection by soaking in reservoir solution plus 25% v/v ethylene glycol, X-ray diffraction structure determination and analysis at 1.9 A resolution, identification of heavy-atom derivatives [Arabidopsis thaliana]; purified recombinant non-tagged enzyme, hanging drop vapour diffusion method, 0.002-0.003 ml of protein solution containing 7.5-15 mg/ml protein in 10 mM potassium phosphate, pH 7.4, 2 mM DTT, 1 mM 5-methyl-5-thio-D-ribose and 1 mM ATP-gamma-S, or 8 mM CHAPS, is mixed an equal volume of reservoir solution containing 22% w/v PEG 2000 monomethylether, 0.1 M Tris-HCl, pH 7.5, and 0.3 M sodium acetate, equilibration against 0.5 ml reservoir solution, room temperature, 3 days, cryoprotection by soaking in reservoir solution plus 25% v/v ethylene glycol, X-ray diffraction structure determination and analysis at 3.0 A resolution without detergent, and at 2.2 A resolution in presence of CHAPS, no crystallization of His-tagged enzyme possible, identification of heavy-atom derivatives [Bacillus subtilis]
Cloning: expression as His-tagged and non-tagged enzyme in Escherichia coli strain BL21(DE3) [Bacillus subtilis]; expression as His-tagged enzyme in Escherichia coli strain BL21(DE3) in inclusion bodies [Arabidopsis thaliana]
Purification: recombinant His-tagged and non-tagged enzymes from Escherichia coli strain BL21(DE3), the latter by anion exchange chromatography, ultracentrifucation and gel filtration [Bacillus subtilis]; recombinant refolded His-tagged enzyme from Escherichia coli by centrifugation, nickel affinity chromatography, ultrafiltration and gel filtration [Arabidopsis thaliana]
Renaturation: solubilization and refolding of His-tagged enzyme from Escherichia coli inclusion bodies by 6 M guanidium hydrochloride, 0.7 M NaCl, and 20 mM imidazole, at pH 8.0, 30 min at 4°C [Arabidopsis thaliana]

Sauter, M.; Cornell, K.A.; Beszteri, S.; Rzewuski, G. Functional analysis of methylthioribose kinase genes in plants (2004), Plant Physiol., 136, 4061-4071.
Organisms: Arabidopsis thaliana, Oryza sativa
Natural substrates and products: ATP + S-methyl-5-thio-D-ribose -> ADP + S-methyl-5-thio-D-ribose 1-phosphate (enzyme is involved in the recycling of methionine through the methylthioadenosine, i.e. MTA, cycle) [Oryza sativa, Arabidopsis thaliana]; the enzyme regulation is related to the sulfur metabolism [Oryza sativa]
Substrates and products: ATP + S-methyl-5-thio-D-ribose -> ADP + S-methyl-5-thio-D-ribose 1-phosphate [Oryza sativa, Arabidopsis thaliana]
Cofactors: ATP [Oryza sativa, Arabidopsis thaliana]
Metals and ions: Mg2+ [Oryza sativa, Arabidopsis thaliana]
Activators (+): strong upregulation of enzyme expression during sulfur starvation [Oryza sativa]
KM: cooperative kinetics [Oryza sativa]; 0.0168 mM for S-methyl-5-thio-D-ribose (pH 8.5, 37°C) [Oryza sativa]
Source tissue: leaf [Arabidopsis thaliana]; root (strong upregulation of enzyme expression during sulfur starvation) [Oryza sativa]; shoot (strong upregulation of enzyme expression during sulfur starvation) [Oryza sativa]
Variants: insertional mutagenesis results in inability of the plants to grow on methylthioadenosine as asupplemntal sulfur source, knockout plants show unimpaired growth under standard conditions [Arabidopsis thaliana]
Subunits: x * 48600, SDS-PAGE, x * 50000, recombinant enzyme, SDS-PAGE [Oryza sativa]
Molecular weight: 48600 Da (x * 48600, SDS-PAGE, x * 50000, recombinant enzyme, SDS-PAGE) [Oryza sativa]; 50000 Da (x * 48600, SDS-PAGE, x * 50000, recombinant enzyme, SDS-PAGE) [Oryza sativa]
pH optimum: 8.5 (assay at) [Oryza sativa, Arabidopsis thaliana]
Temperature optimum: 37 °C (assay at) [Oryza sativa, Arabidopsis thaliana]
Cloning: DNA and amino acid sequence determination and analysis [Arabidopsis thaliana]; DNA and amino acid sequence determination and analysis, overvexpression of a slightly modified enzyme in Escherichia coli strain BL21 as GST-fusion protein [Oryza sativa]
Purification: recombinant GST-fusion protein from Escherichia coli by glutathione affinity chromatography, the GST-tag is cleaved off [Oryza sativa, Arabidopsis thaliana]

Ku, S.Y.; Smith, G.D.; Howell, P.L. ADP-2Ho as a phasing tool for nucleotide-containing proteins (2007), Acta Crystallogr. Sect. D, 63, 493-499.
Organisms: Bacillus subtilis
Metals and ions: Ho3+ (trivalent holmium ions can isomorphously replace Mg2+ form an ADP-2Ho complex in the nucleotide-binding domain of Bacillus subtilis 5-methylthioribose kinase The structure of ADP-2Ho reveals that the two Ho ions are approximately 4 A apart and are likely to share their ligands: the phosphoryl O atoms of ADP and a water molecule)
Crystal structure: ADP-2Ho and ADP-2Mg complexes

Ku, S.Y.; Yip, P.; Cornell, K.A.; Behr, J.B.; Guillerm, G.; Howell, P.L. Structures of 5-methylthioribose kinase reveal substrate specificity and unusual mode of nucleotide binding (2007), J. Biol. Chem., 282, 22195-22206.
Organisms: Bacillus subtilis
Natural substrates and products: ATP + S-methyl-5-thio-D-ribose -> ADP + S-methyl-5-thio-D-ribose 1-phosphate (5-methylthioribose kinase is a key enzyme in methionine salvage in bacteria)
Substrates and products: ATP + S-methyl-5-thio-D-ribose -> ADP + S-methyl-5-thio-D-ribose 1-phosphate (dissociative mechanism)
Cloning: structure determination of apo-MTR kinase and its substrate complexes with ADP, ADP-PO4 and beta,gamma-methyleneadenosine 5'-triphosphate
Application: medicine (5-methylthioribose kinase is a key enzyme in methionine salvage in bacteria and the absence of a mammalian homolog suggests that it is a good target for the design of novel antibiotics)

Ku, S.Y.; Cornell, K.A.; Howell, P.L. Structure of Arabidopsis thaliana 5-methylthioribose kinase reveals a more occluded active site than its bacterial homolog (2007), BMC Struct. Biol., 7, 70.
Organisms: Arabidopsis thaliana
Natural substrates and products: ATP + S-methyl-5-thio-D-ribose -> ADP + 5-methyl-5-thio-D-ribose 1-phosphate
Substrates and products: ATP + S-methyl-5-thio-D-ribose -> ADP + 5-methyl-5-thio-D-ribose 1-phosphate (structure analysis in Arabidopsis thaliana, provides template for structure-based design of agrochemicals, particularly herbicides with the possibility that effectiveness can be regulated by nutrient levels)
Cofactors: ATP
Metals and ions: Mg2+ (required for activity)
Specific activity: mapping of secondary structural elements by in silico analysis, effect of pH on kinase activity, structure compared to enzyme structure of Bacilus subtilis, same protein kinase fold observed in other evolutionary related protein kinase-like phosphotransferases
Crystal structure: structure determination, 1.9 A resolution, diffraction data and crystallographic refinement statistics, similarity to enzyme structure of Bacillus subtilis, conformation of Gly-rich loop more extended in Arabidopsis thaliana than in bacterial enzyme homologues, different conformations of G-loops and W-loops in Arabidopsis thaliana and Bacillus subtilis enzymes despite of high sequence similarities, significant ATPase activity in the absence of 5-methyl-5-thio-D-ribose suggested, features of the substrate binding site offer opportunities for a simple organic salt of a 5-methyl-5-thio-D-ribose analog to specifically inhibit kinase activity
Cloning: expressed in Escherichia coli
Purification: purified from inclusion bodies, gel filtration

Pommerrenig, B.; Feussner, K.; Zierer, W.; Rabinovych, V.; Klebl, F.; Feussner, I.; Sauer, N. Phloem-specific expression of Yang cycle genes and identification of novel Yang cycle enzymes in Plantago and Arabidopsis (2011), Plant Cell, 23, 1904-1919.
Organisms: Arabidopsis thaliana, Plantago major
Expression: both in Arabidopsis and in Plantago, the Yang cycle enzymes are encoded by highly vasculature-specific genes or by genes showing much stronger expression in the vasculature than in nonvascular tissue. There are high expression levels of S-adenosyl methionine decarboxylases in the vasculature of Arabidopsis and Plantago [Arabidopsis thaliana]; both in Arabidopsis and in Plantago, the Yang cycle enzymes are encoded by highly vasculature-specific genes or by genes showing much stronger expression in the vasculature than in nonvascular tissue. There are significantly higher concentrations of Met, S-adenosyl methionine, and 5-methylthioadenosine and a less pronounced enrichment of polyamines in Plantago vascular versus nonvascular tissue and high expression levels of S-adenosyl methionine decarboxylases in the vasculature of Arabidopsis and Plantago [Plantago major]
Source tissue: phloem (expression of methylthioribose kinase and other enzymes of the yang cycle is phloem-specific) [Arabidopsis thaliana, Plantago major]; vascular tissue (both in Arabidopsis and in Plantago, the Yang cycle enzymes are encoded by highly vasculature-specific genes or by genes showing much stronger expression in the vasculature than in nonvascular tissue. There are high expression levels of S-adenosyl methionine decarboxylases in the vasculature of Arabidopsis and Plantago) [Arabidopsis thaliana]; vascular tissue (both in Arabidopsis and in Plantago, the Yang cycle enzymes are encoded by highly vasculature-specific genes or by genes showing much stronger expression in the vasculature than in nonvascular tissue. There are significantly higher concentrations of Met, S-adenosyl methionine, and 5-methylthioadenosine and a less pronounced enrichment of polyamines in Plantago vascular versus nonvascular tissue and high expression levels of S-adenosyl methionine decarboxylases in the vasculature of Arabidopsis and Plantago) [Plantago major]

Nakano, T.; Saito, Y.; Yokota, A.; Ashida, H. Plausible novel ribose metabolism catalyzed by enzymes of the methionine salvage pathway in Bacillus subtilis (2013), Biosci. Biotechnol. Biochem., 77, 1104-1107.
Organisms: Bacillus subtilis
Natural substrates and products: ATP + S-methyl-5-thio-D-ribose -> ADP + S-methyl-5-thio-alpha-D-ribose 1-phosphate (physiological substrate)
Substrates and products: ATP + D-ribose -> ADP + D-ribose 1-phosphate; ATP + S-methyl-5-thio-D-ribose -> ADP + S-methyl-5-thio-alpha-D-ribose 1-phosphate (best substrate); the enzyme has significant ribose kinase activity, it has a hydrophobic pocket that specifically recognizes the methylthio group of the substrate. MTK shows a 9fold higher Vmax for ribose kinase activity than for S-methyl-5-thio-D-ribose kinase activity, but also has a several fold higher Km for ribose
Cofactors: ATP
Metals and ions: Mg2+ (required)
KM: the Km for ribose is 80times higher than for S-methyl-5-thio-D-ribose; 0.06 mM for S-methyl-5-thio-D-ribose (pH 8.0, 25°C); 4.8 mM for D-ribose (pH 8.0, 25°C)
Function: evolution (although most bacteria, yeasts, and animals have the complete methionine salvage pathway, MSP enzymes, these organisms have 5-methylthioadenosine phosphorylase, MtnP, instead of MtnK); metabolism (the enzyme catalyze the first reaction of a ribose metabolic pathway, overview)
pH optimum: 7-8.5 (ribose kinase activity)
Temperature optimum: 25-35 °C (ribose kinase activity)
Cloning: gene mtnK, encoded in the mtnKA operon

Alberton, D.; Mueller-Santos, M.; Brusamarello-Santos, L.C.; Valdameri, G.; Cordeiro, F.A.; Yates, M.G.; de Oliveira Pedrosa, F.; de Souza, E.M. Comparative proteomics analysis of the rice roots colonized by Herbaspirillum seropedicae strain SmR1 reveals induction of the methionine recycling in the plant host (2013), J. Proteome Res., 12, 4757-4768.
Organisms: Oryza sativa
Function: metabolism (the enzyme is involed in the methionine recycling); proteomic analysis of rice root proteins in untreated and in roots infected with Herbaspirillum seropedicae SmR1, overview. The 5-methylthioribose kinase is upregulated. RT-qPCR analysis also confirms that the methionine recycling and phytosiderophore biosynthesis genes are upregulated, while ACC oxidase mRNA level is down-regulated in rice roots colonized by bacteria
Expression: up-regulated (proteomic analysis of rice root proteins in untreated and in roots infected with Herbaspirillum seropedicae SmR1, overview. The 5-methylthioribose kinase is upregulated. quantitative realtime PCR expression analysis also confirms that the methionine recycling genes are upregulated in rice roots colonized by bacteria)
Source tissue: root
Cloning: gene MTK1, quantitative realtime PCR enzyme expression analysis

Enzyme: EC 2.7.1.100: S-methyl-5-thioribose kinase.
Class: Transferases > Transferring phosphorus-containing groups > Phosphotransferases with an alcohol group as acceptor
Synonyms: 5-methylthioribose kinase, ATP:S-methylthioribose kinase, kinase, 5-methylthioribose (phosphorylating), methylthioribose kinase, MTK, MTK1, MtnK, MTR kinase, MTR kinase1, MTRK
BRENDA pathways: methionine metabolism
KEGG pathways: Cysteine and methionine metabolism
MetaCyc pathways: 5'-deoxyadenosine degradation II; S-methyl-5'-thioadenosine degradation I
Kushad 1985, Protein: Mill cv Rutgers
Guranowski 1983, Protein: yellow lupin
Kushad 1982, Protein: red [Fragaria x ananassa]; appletree, Golden delicious [Malus sp.]; d'Anjou [Pyrus communis]
Sekowska 2001, Protein: enzyme expression is induced by sulfur, nitrogen or carbon starvation
Sekowska 2001, Names used: MtnK
Ku 2004, Names used: MTR kinase [Bacillus subtilis, Arabidopsis thaliana]
Sauter 2004, Protein: MTK (Q9C6D2) [Arabidopsis thaliana]; MTK1 (Q7XR61) [Oryza sativa]
Sauter 2004, Names used: methylthioribose kinase [Oryza sativa, Arabidopsis thaliana]; MTK [Arabidopsis thaliana]; MTK1 [Oryza sativa]; MTR kinase [Arabidopsis thaliana]; MTR kinase1 [Oryza sativa]
Ku 2007a, Protein: mtnK (O31663)
Ku 2007a, Names used: 5-methylthioribose kinase; MTR kinase
Ku 2007b, Names used: 5-methylthioribose kinase; MTR kinase; MTRK
Ku 2007c, Protein: MTK (Q9C6D2)
Ku 2007c, Names used: MTR kinase
Pommerrenig 2011, Protein: MTK (Q9C6D2) [Arabidopsis thaliana]; mtk1 (Q1EMM5) [Plantago major]
Pommerrenig 2011, Names used: MTK1 [Arabidopsis thaliana, Plantago major]
Nakano 2013, Protein: gene mtnK
Nakano 2013, Names used: MtnK; MTR kinase
Alberton 2013, Protein: MTK1 (Q7XR61) (ssp. japonica cv. Nipponbare, gene MTK1)
Alberton 2013, Names used: methylthioribose kinase; MTK